Action of phase 3 anti-TB drugs
Handling the Hurdles on the Way to Anti-tuberculosis Drug Development. Pedro F. Dalberto, et al. Front Chem. 2020;8:586294. PMC7710551, F8

Mechanism of action of phase 3 anti-TB drugs. The figure depicts the mechanism of action of five phase 3 drugs inside the bacillus cytoplasm: bedaquiline, pretomanid, delamanid, rifapentine, and linezolid. Bedaquiline depletes the intracellular energy storage by inhibiting the mycobacterial ATP synthetase which, in turn, results in a reduction of ATP production. Linezolid acts by binding to 23S RNA in the ribosome 50S subunit, inhibiting translation. Rifapentine binds to the RNA polymerase, preventing it from binding to the DNA and shutting down bacterial transcription. Pretomanid and delamanid are pro-drugs that are converted into their bioactive forms by deazaflavin dependent nitroreductase (ddn), which is thought to be a membrane protein. Pretomanid or delamanid active intermediates that are formed during the reaction are able to bind to undefined targets of the mycolic acid biosynthetic pathway, inhibiting the formation of mycolic acids, which are crucial for the mycobacterial cell wall.

Candidate Homo sapiens genes, from OCR of the figure and alias matching: DDN, MAP6
